SLC8A3 (Homo sapiens): relations recorded in Comparative Toxicogenomics Database
Pathway Commons computed the links between genes from records about chemicals. Many just mean that two genes share a chemical or a treatment in the cited papers.

SLC8A3 changes the state of CASP3 [PMID 33516933].
SLC8A3 has its expression controlled by NOG [PMID 27188386].
SLC8A3 is affected by 2,2',4,4',5,5'-hexachlorobiphenyl [PMID 23146750]; 4,4'-sulfonyldiphenol [PMID 31601247]; CGP 52608 [PMID 28238834]; LY294002 [PMID 33516933]; O-methyleugenol [PMID 32234424]; aflatoxin B1 [PMID 27153756]; all-trans-retinoic acid [PMID 21934132]; benzo[a]pyrene [PMID 27901495]; bisphenol A [PMID 23146750, 30816183, 32528016, 34947998, 35479511]; dioxygen [PMID 26516004]; dorsomorphin [PMID 27188386]; doxorubicin [PMID 30031762]; ethanol [PMID 20655511, 33516933]; fonofos [PMID 22847954]; lead(0) [PMID 28903495]; parathion [PMID 22847954]; silicon dioxide [PMID 23806026, 25895662]; sodium chloride [PMID 33516933]; terbufos [PMID 22847954]; valproic acid [PMID 17963808, 24383497, 25979313, 26272509, 27188386, 28001369].
SLC8A3 is in a complex with RORA.